Type: protein
Organism: Homo sapiens

Targets:
[this protein] up-regulates the activity of IRF8 by binding. PMID 11483597
[this protein] increases the expression of SOCS1 by transcriptional regulation (indirect). PMID 19482358
[this protein] increases the expression of SOCS2 by transcriptional regulation (indirect). PMID 22291912
[this protein] represses the expression of DST by transcriptional regulation. PMID 15560761

Regulator: IRF1
Identifier: P10914
Protein name: Interferon regulatory factor 1